Stages of inflammation resolution
The Role of
the Microbiome in the Resolution of Infection-Induced
Inflammation. Kerry McGowen, et al. ACS Infect Dis. 2025 Oct 24;11(11). PMC12624735, F2

Stages of inflammation resolution. Specialized pro-resolving lipid or protein mediators (SPMs) are key mediators in controlling the cessation of pro-inflammatory pathways and initiation of tissue repair. Inflammation resolution begins with (1) termination of neutrophil recruitment followed by (2) neutrophil apoptosis. Then, macrophages clear the apoptotic PMNs through efferocytosis (3), which promotes (4) macrophage reprogramming from the proinflammatory M1 to the anti-inflammatory M2 state. M2 macrophages further support (3) and increase recruitment and differentiation of Tregs and Th2 cells, which in turn promote further transition of macrophages from M1 to M2, creating a positive feedback loop that supports tissue repair and proliferation
